trans-1,4-Bis(2-chlorobenzaminomethyl)cyclohexane Dihydrochloride
Mus musculus, Comparative Toxicogenomics Database, MeSH D001371

Trans-1,4-Bis(2-chlorobenzaminomethyl)cyclohexane Dihydrochloride results in increased expression of mRNA:
- Dhcr7, Ebp, Hmgcr, Srebf2 (PMID 26919959)

Trans-1,4-Bis(2-chlorobenzaminomethyl)cyclohexane Dihydrochloride results in decreased expression of mRNA:
- Abca1 (PMID 26919959)

Trans-1,4-Bis(2-chlorobenzaminomethyl)cyclohexane Dihydrochloride results in decreased activity of protein:
- Dhcr7 (PMID 16814115)

Effects on cell and tissue processes:
- trans-1,4-Bis(2-chlorobenzaminomethyl)cyclohexane Dihydrochloride results in decreased cholesterol biosynthetic process, in Neural Stem Cells, Cell Line, Tumor (PMID 29698737)
- [trans-1,4-Bis(2-chlorobenzaminomethyl)cyclohexane Dihydrochloride results in decreased cholesterol biosynthetic process] which results in decreased abundance of Cholesterol, in Neural Stem Cells, Cell Line, Tumor (PMID 29698737)
- [trans-1,4-Bis(2-chlorobenzaminomethyl)cyclohexane Dihydrochloride results in decreased cholesterol biosynthetic process] which results in decreased abundance of Desmosterol, in Neural Stem Cells, Cell Line, Tumor (PMID 29698737)
- [trans-1,4-Bis(2-chlorobenzaminomethyl)cyclohexane Dihydrochloride results in decreased cholesterol biosynthetic process] which results in increased abundance of 7-dehydrocholesterol, in Neural Stem Cells, Cell Line, Tumor (PMID 29698737)
- [trans-1,4-Bis(2-chlorobenzaminomethyl)cyclohexane Dihydrochloride results in decreased cholesterol biosynthetic process] which results in increased abundance of cholesta-5,7,24-trien-3 beta-ol, in Neural Stem Cells, Cell Line, Tumor (PMID 29698737)
